MNXR119838: reaction in the MetaNetX namespace

Reaction: acetyl-CoA (MNXM1104266) + andilesin A (MNXM148076) = O-acetylandilesin A (MNXM148024) + CoA (MNXM727276)
Mass and charge balanced.
EC numbers: 2.3.1

The same reaction in each source database:
- MetaCyc RXN-16090: andilesin A + acetyl-CoA => acetyl-andilesin A + coenzyme A
- Rhea 82647: andilesin A + acetyl-CoA = O-acetylandilesin A + CoA
- ModelSEED rxn45901: Acetyl-CoA + andilesin A = CoA + acetyl-andilesin A
